Reaction: validone = valienone
Not balanced or not checked.
Compounds:
- validone (MNXM13248; chebi:111542), C7H12O5, charge 0, SMILES O=C1C[C@H](CO)[C@@H](O)[C@H](O)[C@H]1O
- valienone (MNXM9224; chebi:111521), C7H10O5, charge 0, SMILES O=C1C=C(CO)[C@@H](O)[C@H](O)[C@H]1O

The same reaction in each source database:
- ModelSEED: 2 H+ + valienone = validone

Names: RXN-9143.c

Source identifiers: ModelSEED rxn25388
MetaNetX MNXR177420
